COX20 (SGD:S000002639)
Organism: Saccharomyces cerevisiae S288C
Type: Gene Ontology causal activity model

Annotated activities:
- COX20 acts in mitochondrial respiratory chain complex IV assembly [mutant phenotype: PMID 10671482]
- COX20 acts in negative regulation of programmed cell death [direct assay, mutant phenotype: PMID 31752220]
- COX20 has protein folding chaperone; primary input COX2 [direct assay: PMID 10671482]
Other statements:
- COX20 (located in mitochondrial inner membrane) [direct assay: PMID 10671482]
- COX20 (located in mitochondrion) [high throughput direct assay: PMID 16823961]
- COX20 (located in mitochondrion) [high throughput direct assay: PMID 24769239]